Organism: Rattus norvegicus
Source: PhosphoSitePlus regulatory sites

Modified sites with a known effect (7):
- S73 phosphorylation: KVTPAPLsPPPSAPT | function: protein degradation; molecular association, regulation; ubiquitination | process: transcription, inhibited | protein binding: SCAP (disrupted) | PMID 26589965
- K98 sumoylation: FSPGPGIkEEPVPLT | function: sumoylation; protein degradation; ubiquitination | process: transcription, inhibited | PMID 24379443
- S308 phosphorylation: IEKRYRSsINDKIVE | domain HLH | function: sumoylation; protein degradation; ubiquitination | process: transcription, inhibited | PMID 24379443; 24853806
- S332 phosphorylation: IEKRYRSsINDKIVE | domain HLH | process: transcription, inhibited | PMID 24853806
- S418 phosphorylation: SLGSRGSsSGGSDSE | function: protein stabilization; molecular association, regulation; intracellular localization | process: transcription, induced | protein binding: SCAP (induced) | note: activates genes involved in de novo lipogenesis | PMID 31541353
- S419 phosphorylation: LGSRGSSsGGSDSEP | function: protein stabilization; molecular association, regulation; intracellular localization | process: transcription, induced | protein binding: SCAP (induced) | note: activates genes involved in de novo lipogenesis | PMID 31541353
- S422 phosphorylation: RGSSSGGsDSEPDSP | function: protein stabilization; molecular association, regulation; intracellular localization | process: transcription, induced | protein binding: SCAP (induced) | note: activates genes involved in de novo lipogenesis | PMID 31541353

Protein: Srebf1 (sterol regulatory element binding transcription factor 1)
Protein type: DNA-binding; Membrane protein, integral; Membrane protein, multi-pass; Transcription factor
UniProt: P56720-1
